SynGO synapse annotation of Rpl17
Organism: Mus musculus
Type: Gene Ontology causal activity model
Rationale: The supplemental table S1 contains proteins identified in the PSD preparation (Synaptic junctional protein preparation). For proteins coming from datasets derived from PSD (detergent-resistant synaptic junctions) preparations without defined selection / enrichment of the pre- or postsynaptic compartment we cannot assign these proteins to excitatory and/or inhibitory nor to the presynapse or / and postsynapse without further information.. Experimental description: Briefly adult mouse brains (2-16 months, 20 animals, 10 g wet weight) were homogenized ... p. 915
Gene products: Rpl17

Annotated activities:
1. activity of Rpl17 [cell fractionation, mass spectrometry: PMID 16452087]
   occurs in: synapse (part of brain) [PMID 16452087]